Reaction: H2O + Sphinganine 1-phosphate <-> Phosphate + Sphinganine (SABIO-RK)

Rattus norvegicus: phosphatidate phosphatase (EC 3.1.3.4). Source: Identification and subcellular localization of sphinganine-phosphatases in rat liver (PMID 7575445).
  - Sphinganine 1-phosphate + H2O => Sphinganine + Phosphate; tissue liver; inhibited by Zn2+; IC50(Zn2+) 6e-06 M, concentration(Sphinganine 1-phosphate) 2e-05 M
  - Sphinganine 1-phosphate + H2O => Phosphate + Sphinganine; tissue liver; rate law Michaelis-Menten; pH 7.5, 37 °C; Vmax 2.367e-09 mol s^-1 g^-1, concentration(Sphinganine 1-phosphate) 0 to 4e-05 M, Km(Sphinganine 1-phosphate) 9e-06 M
  - Sphinganine 1-phosphate + H2O => Phosphate + Sphinganine; tissue liver; rate law Michaelis-Menten; pH 5, 37 °C; Km(Sphinganine 1-phosphate) 0.00012 M
  - H2O + Sphinganine 1-phosphate => Sphinganine + Phosphate; tissue liver; concentration(Sphinganine 1-phosphate) 2e-05 M, specific enz. activity 1.6e-09 ± 1.167e-10 mol s^-1 g^-1, specific enz. activity 8.833e-09 mol s^-1 g^-1
  - H2O + Sphinganine 1-phosphate => Sphinganine + Phosphate; tissue liver; inhibited by Sodium fluoride; concentration(Sphinganine 1-phosphate) 2e-05 M, IC50(NaF) 0.01 M
  - H2O + Sphinganine 1-phosphate => Sphinganine + Phosphate; tissue liver; rate law Michaelis-Menten; pH 7.5, 37 °C; concentration(Sphinganine 1-phosphate) 0 to 4e-05 M, Km(Sphinganine 1-phosphate) 1e-05 M, Vmax 3.217e-07 mol s^-1 g^-1
  - H2O + Sphinganine 1-phosphate => Phosphate + Sphinganine; tissue liver; rate law Michaelis-Menten; pH 5, 37 °C; Km(Sphinganine 1-phosphate) 0.00015 M
  - Sphinganine 1-phosphate + H2O => Sphinganine + Phosphate; tissue liver; inhibited by Sodium fluoride; IC50(NaF) 0.008 M, concentration(Sphinganine 1-phosphate) 2e-05 M
  - Sphinganine 1-phosphate + H2O => Sphinganine + Phosphate; tissue liver; inhibited by Sphingosyl-phosphocholine; IC50(Sphingosyl-phosphocholine) 0.00075 M, concentration(Sphinganine 1-phosphate) 2e-05 M
  - Sphinganine 1-phosphate + H2O => Phosphate + Sphinganine; tissue liver; inhibited by Zn2+; IC50(Zn2+) 5e-06 M, concentration(Sphinganine 1-phosphate) 2e-05 M
  - H2O + Sphinganine 1-phosphate => Sphinganine + Phosphate; tissue liver; inhibited by N-Acetylsphingosine 1-phosphate; rate law Mixed noncompetitive inhibition; pH 7.5, 37 °C; Ki(N-Acetylsphingosine 1-phosphate) 9e-07 to 3e-06 M, concentration(Sphinganine 1-phosphate) 2e-05 M, IC50(N-Acetylsphingosine 1-phosphate) 6e-06 M
  - H2O + Sphinganine 1-phosphate => Sphinganine + Phosphate; tissue liver; concentration(Sphinganine 1-phosphate) 2e-05 M, IC50(Sphinganine) 7e-05 M
  - H2O + Sphinganine 1-phosphate => Phosphate + Sphinganine; tissue liver; inhibited by Triton X-100; concentration(Sphinganine 1-phosphate) 2e-05 M, IC50(Triton X-100) 0.001
  - H2O + Sphinganine 1-phosphate => Phosphate + Sphinganine; tissue liver; inhibited by Ceramide 1-phosphate; IC50(Ceramide 1-phosphate) 0.0003, concentration(Sphinganine 1-phosphate) 2e-05 M
  - Sphinganine 1-phosphate + H2O => Sphinganine + Phosphate; tissue lung; specific enz. activity 1.173e-09 mol s^-1 g^-1, specific enz. activity 1.017e-08 mol s^-1 g^-1, concentration(Sphinganine 1-phosphate) 2e-05 M
  - H2O + Sphinganine 1-phosphate => Sphinganine + Phosphate; tissue intestinal mucosa; specific enz. activity 1.63e-09 mol s^-1 g^-1, specific enz. activity 2.467e-08 mol s^-1 g^-1, concentration(Sphinganine 1-phosphate) 2e-05 M
  - H2O + Sphinganine 1-phosphate => Phosphate + Sphinganine; tissue cerebellum; specific enz. activity 7.283e-09 mol s^-1 g^-1, specific enz. activity 7.133e-08 mol s^-1 g^-1, concentration(Sphinganine 1-phosphate) 2e-05 M
  - Sphinganine 1-phosphate + H2O => Sphinganine + Phosphate; tissue skeletal muscle; concentration(Sphinganine 1-phosphate) 2e-05 M, specific enz. activity 1.283e-10 mol s^-1 g^-1, specific enz. activity 2e-09 mol s^-1 g^-1
  - Sphinganine 1-phosphate + H2O => Sphinganine + Phosphate; tissue heart; specific enz. activity 4.183e-10 mol s^-1 g^-1, concentration(Sphinganine 1-phosphate) 2e-05 M, specific enz. activity 3.5e-09 mol s^-1 g^-1
  - H2O + Sphinganine 1-phosphate => Phosphate + Sphinganine; tissue testis; concentration(Sphinganine 1-phosphate) 2e-05 M, specific enz. activity 7.333e-10 mol s^-1 g^-1, specific enz. activity 1.083e-08 mol s^-1 g^-1
  - Sphinganine 1-phosphate + H2O => Phosphate + Sphinganine; tissue kidney; specific enz. activity 1.653e-09 mol s^-1 g^-1, specific enz. activity 1.15e-08 mol s^-1 g^-1, concentration(Sphinganine 1-phosphate) 2e-05 M
  - H2O + Sphinganine 1-phosphate => Sphinganine + Phosphate; tissue spleen; specific enz. activity 1.733e-08 mol s^-1 g^-1, specific enz. activity 2.25e-09 mol s^-1 g^-1, concentration(Sphinganine 1-phosphate) 2e-05 M
  - H2O + Sphinganine 1-phosphate => Sphinganine + Phosphate; tissue cerebrum; concentration(Sphinganine 1-phosphate) 2e-05 M, specific enz. activity 4.967e-09 mol s^-1 g^-1, specific enz. activity 5.2e-08 mol s^-1 g^-1